FOXA2 (forkhead box A2)
Homo sapiens, CollecTRI

Content: signed transcription factor to target gene interactions collected from curated and text-mined resources

Activated targets (57):
- DLK1 (delta like non-canonical Notch ligand 1): ExTRI, SIGNOR; PMID 12865419
- BAX (BCL2 associated X, apoptosis regulator): Pavlidis2021; PMID 26093302
- SOX14 (SRY-box transcription factor 14): ExTRI, GEREDB, TRRUST; PMID 20074681
- KCNJ11 (potassium inwardly rectifying channel subfamily J member 11): Pavlidis2021; PMID 15314688
- APOM (apolipoprotein M): GEREDB; PMID 18381283
- HPGD (15-hydroxyprostaglandin dehydrogenase): ExTRI, NTNU curated; PMID 18593902
- IGF1 (insulin like growth factor 1): ExTRI, Pavlidis2021; PMID 8943227
- MAP1B (microtubule associated protein 1B): ExTRI, NTNU curated, Pavlidis2021; PMID 12642491
- HADH (hydroxyacyl-CoA dehydrogenase): Pavlidis2021; PMID 15314688
- MUC2 (mucin 2, oligomeric mucus/gel-forming): ExTRI, NTNU curated, Pavlidis2021; PMID 18336786
- TTR (transthyretin): ExTRI, NTNU curated; PMID 20735474, 7925656, 8931989, 9512550
- CDKN1A (cyclin dependent kinase inhibitor 1A): Pavlidis2021; PMID 26093302
- ABCB1 (ATP binding cassette subfamily B member 1): ExTRI, Pavlidis2021; PMID 19934400, 25667220
- APOA1 (apolipoprotein A1): DoRothEA-A, ExTRI, TRRUST; PMID 12107072, 21653803, 23293065, 7961760
- CXCR4 (C-X-C motif chemokine receptor 4): ExTRI, NTNU curated; PMID 20043076
- MSX1 (msh homeobox 1): ExTRI, GOA, NTNU curated; PMID 22696295, 24431302
- CITED2 (Cbp/p300 interacting transactivator with ED-rich tail 2): Pavlidis2021; PMID 26093302
- FERD3L (Fer3 like bHLH transcription factor): ExTRI, GOA, Pavlidis2021; PMID 20849957, 23254923, 24431302
- MUC5B (mucin 5B, oligomeric mucus/gel-forming): ExTRI, NTNU curated, Pavlidis2021; PMID 23915402, 28272906
- ADORA2B (adenosine A2b receptor): Pavlidis2021; PMID 25921584
- F2 (coagulation factor II, thrombin): ExTRI, GEREDB, TFactS; PMID 12911579
- AFP (alpha fetoprotein): GEREDB; PMID 18666263
- GFER (growth factor, augmenter of liver regeneration): Pavlidis2021, TRRUST; PMID 20382118
- IGF2 (insulin like growth factor 2): GEREDB; PMID 10100852
- NEUROG3 (neurogenin 3): ExTRI, NTNU curated; PMID 21786021
- WNT7B (Wnt family member 7B): ExTRI, Pavlidis2021; PMID 11914369
- AQP3 (aquaporin 3 (Gill blood group)): ExTRI, GEREDB, NTNU curated; PMID 17471492
- HOXB3 (homeobox B3): GEREDB; PMID 16003909
- ABCC8 (ATP binding cassette subfamily C member 8): GEREDB, Pavlidis2021; PMID 11875061, 15314688
- AHSG (alpha 2-HS glycoprotein): ExTRI, SIGNOR; PMID 16595698
- WNT6 (Wnt family member 6): ExTRI, NTNU curated; PMID 22607194
- SHH (sonic hedgehog signaling molecule): ExTRI, GOA; PMID 11763995, 15468917, 20849957, 24431302, 24968361, 9233805
- AGR2 (anterior gradient 2, protein disulphide isomerase family member): GEREDB, TRRUST; PMID 16222343, 20048076
- CDH1 (cadherin 1): ExTRI, GEREDB, TRRUST; PMID 20160041
- HMGCS2 (3-hydroxy-3-methylglutaryl-CoA synthase 2): ExTRI, GEREDB, NTNU curated; PMID 17267396
- CYP2A13 (cytochrome P450 family 2 subfamily A member 13): Pavlidis2021; PMID 25667220
- NR0B2 (nuclear receptor subfamily 0 group B member 2): Pavlidis2021; PMID 26093302
- SLC12A2 (solute carrier family 12 member 2): Pavlidis2021; PMID 25921584
- CADM1 (cell adhesion molecule 1): Pavlidis2021; PMID 26093302
- ABCA3 (ATP binding cassette subfamily A member 3): TFactS; PMID 17890326
- LMX1A (LIM homeobox transcription factor 1 alpha): ExTRI, GEREDB, GOA, NTNU curated; PMID 19607821, 24431302
- CYP3A7 (cytochrome P450 family 3 subfamily A member 7): ExTRI, GEREDB, NTNU curated; PMID 11495920
- SCGB1A1 (secretoglobin family 1A member 1): ExTRI, GEREDB, TFactS; PMID 11193754, 12388333, 7755566, 9545321
- HNF4A (hepatocyte nuclear factor 4 alpha): ExTRI, GEREDB; PMID 10674400, 9685261
- PDX1 (pancreatic and duodenal homeobox 1): ExTRI, Pavlidis2021, TFactS; PMID 10652343, 11278466, 11875061, 12052878, 12970316, 17510498, 19141476, 21385937
- FOXO1 (forkhead box O1): ExTRI, NTNU curated; PMID 21385937
- HHEX (hematopoietically expressed homeobox): ExTRI, GEREDB, Pavlidis2021; PMID 10767553
- SLC4A4 (solute carrier family 4 member 4): Pavlidis2021; PMID 25921584
- MMP7 (matrix metallopeptidase 7): ExTRI, TRRUST; PMID 22268124
- TPO (thyroid peroxidase): ExTRI, TRRUST; PMID 8602863
- UGT2B17 (UDP glucuronosyltransferase family 2 member B17): Pavlidis2021; PMID 25667220
- NR5A2 (nuclear receptor subfamily 5 group A member 2): GEREDB, TRRUST; PMID 11595170
- TH (tyrosine hydroxylase): ExTRI, GEREDB, NTNU curated; PMID 17596284, 23637192
- ANO2 (anoctamin 2): Pavlidis2021; PMID 25921584
- EPCAM (epithelial cell adhesion molecule): GEREDB; PMID 18666263
- LMX1B (LIM homeobox transcription factor 1 beta): ExTRI, GEREDB, GOA, NTNU curated; PMID 19607821, 22696295, 24431302
- BIRC2 (baculoviral IAP repeat containing 2): Pavlidis2021; PMID 23275033

Repressed targets (15):
- ABCA1 (ATP binding cassette subfamily A member 1): ExTRI, TRRUST; PMID 24807696
- CFTR (CF transmembrane conductance regulator): TRRUST; PMID 24440874
- DIO1 (iodothyronine deiodinase 1): ExTRI, NTNU curated; PMID 22067325
- FOXF1 (forkhead box F1): GEREDB; PMID 16144835
- FTO (FTO alpha-ketoglutarate dependent dioxygenase): ExTRI, Pavlidis2021; PMID 23236435
- HELT (helt bHLH transcription factor): ExTRI, GEREDB, NTNU curated; PMID 19607821
- IAPP (islet amyloid polypeptide): ExTRI, GEREDB, NTNU curated; PMID 11875061, 15566941, 24627476
- IL6 (interleukin 6): ExTRI, NTNU curated; PMID 19436110, 20382118
- NKX2-2 (NK2 homeobox 2): ExTRI, GEREDB, NTNU curated; PMID 19607821
- PAX6 (paired box 6): TRRUST; PMID 22911885
- SERPINC1 (serpin family C member 1): TRRUST; PMID 8910619
- SLC10A1 (solute carrier family 10 member 1): ExTRI, GEREDB; PMID 14701722
- SLC2A2 (solute carrier family 2 member 2): ExTRI, GEREDB; PMID 10748140, 11875061, 12509444, 16055718, 19433262, 24157454
- SNAI2 (snail family transcriptional repressor 2): ExTRI, NTNU curated; PMID 20820189
- ST18 (ST18 C2H2C-type zinc finger transcription factor): Pavlidis2021; PMID 23236509

Targets with no sign in the literature, counted as activated by default (63):
- SYTL4 (synaptotagmin like 4): ExTRI, NTNU curated; PMID 19082571
- FOXA2 (forkhead box A2): ExTRI; PMID 10674400, 11891324, 12509444, 12865419, 15205324, 1732730, 18593902, 20820189, 21867676, 24807696
- AQP9 (aquaporin 9): ExTRI; PMID 21867676
- GCG (glucagon): ExTRI, NTNU curated, TRRUST; PMID 10026208, 11773447, 11875061, 15828872, 21824254, 7776982, 8164696, 9121428
- EP300 (EP300 lysine acetyltransferase): GEREDB; PMID 16055718
- LCN8 (lipocalin 8): ExTRI; PMID 16740652, 17589789
- SLCO1B1 (solute carrier organic anion transporter family member 1B1): ExTRI; PMID 14739090
- SFTPB (surfactant protein B): ExTRI; PMID 19096034
- GLB1 (galactosidase beta 1): ExTRI; PMID 18798232
- TTF1 (transcription termination factor 1): ExTRI; PMID 8668179
- EN1 (engrailed homeobox 1): GEREDB; PMID 17596284
- BIRC3 (baculoviral IAP repeat containing 3): ExTRI; PMID 23275033
- REG3G (regenerating family member 3 gamma): ExTRI, Pavlidis2021; PMID 16410542
- CFH (complement factor H): ExTRI; PMID 12642491
- ALAS2 (5'-aminolevulinate synthase 2): ExTRI; PMID 15123725
- TCF7L2 (transcription factor 7 like 2): TRRUST; PMID 22951069
- IFNG (interferon gamma): ExTRI; PMID 18787082
- INS (insulin): ExTRI; PMID 15123725, 15790780, 17471492, 18847435
- COL18A1 (collagen type XVIII alpha 1 chain): TRRUST; PMID 11093745
- NEUROG2 (neurogenin 2): GEREDB, Pavlidis2021; PMID 17596284, 25804738
- ONECUT1 (one cut homeobox 1): ExTRI; PMID 12509444
- SLC25A1 (solute carrier family 25 member 1): ExTRI; PMID 17267396
- SLC5A5 (solute carrier family 5 member 5): ExTRI; PMID 18682709
- NFYA (nuclear transcription factor Y subunit alpha): ExTRI; PMID 23293065
- PI3 (peptidase inhibitor 3): ExTRI, HTRI; PMID 21466784
- ATIC (5-aminoimidazole-4-carboxamide ribonucleotide formyltransferase/IMP cyclohydrolase): ExTRI; PMID 21867676
- SLCO1B3 (solute carrier organic anion transporter family member 1B3): ExTRI, GEREDB, NTNU curated, SIGNOR, TRRUST; PMID 14739090, 16741617
- CCN1 (cellular communication network factor 1): GEREDB; PMID 15782120
- G6PC2 (glucose-6-phosphatase catalytic subunit 2): ExTRI, Pavlidis2021; PMID 18753309, 18984742
- PCK1 (phosphoenolpyruvate carboxykinase 1): ExTRI; PMID 9199315
- GLI2 (GLI family zinc finger 2): Pavlidis2021; PMID 21093585
- SAMHD1 (SAM and HD domain containing deoxynucleoside triphosphate triphosphohydrolase 1): ExTRI; PMID 12388333
- GATA4 (GATA binding protein 4): ExTRI; PMID 20692247
- PC (pyruvate carboxylase): ExTRI; PMID 17408383
- HNF1A (HNF1 homeobox A): ExTRI, NTNU curated; PMID 9685261
- TAT (tyrosine aminotransferase): ExTRI; PMID 8101632
- CD320 (CD320 molecule): ExTRI, NTNU curated; PMID 20627121
- FGL1 (fibrinogen like 1): ExTRI; PMID 24093963
- AGXT (alanine--glyoxylate aminotransferase): ExTRI; PMID 11272196
- IBSP (integrin binding sialoprotein): ExTRI; PMID 15722554
- CYP3A4 (cytochrome P450 family 3 subfamily A member 4): ExTRI; PMID 19934400
- PPP1R3C (protein phosphatase 1 regulatory subunit 3C): ExTRI; PMID 16627590
- GCK (glucokinase): ExTRI, GEREDB; PMID 11875061, 20576918
- MLXIPL (MLX interacting protein like): ExTRI, GEREDB, NTNU curated; PMID 20534694
- EOMES (eomesodermin): ExTRI; PMID 10974533
- CA2 (carbonic anhydrase 2): ExTRI; PMID 21130740
- NR4A2 (nuclear receptor subfamily 4 group A member 2): GEREDB; PMID 17596284
- TFF1 (trefoil factor 1): TRRUST; PMID 10073575
- CEBPA (CCAAT enhancer binding protein alpha): ExTRI, HTRI, NTNU curated; PMID 19074951
- ABCC2 (ATP binding cassette subfamily C member 2): ExTRI; PMID 20576918
- APOB (apolipoprotein B): ExTRI; PMID 11244563
- FABP3 (fatty acid binding protein 3): ExTRI; PMID 21856370
- NKX2-1 (NK2 homeobox 1): TRRUST; PMID 23358112
- CPT1A (carnitine palmitoyltransferase 1A): ExTRI; PMID 17267396
- NPR1 (natriuretic peptide receptor 1): ExTRI; PMID 12095686
- IL5 (interleukin 5): ExTRI; PMID 19074951
- IGFBP1 (insulin like growth factor binding protein 1): ExTRI; PMID 7524494
- NEUROD1 (neuronal differentiation 1): ExTRI; PMID 17510498
- ADH1A (alcohol dehydrogenase 1A (class I), alpha polypeptide): ExTRI; PMID 16153155
- GH1 (growth hormone 1): ExTRI; PMID 11562369, 12865419
- PTH (parathyroid hormone): ExTRI; PMID 12370121
- SOX9 (SRY-box transcription factor 9): GEREDB; PMID 17563382
- EXOC4 (exocyst complex component 4): ExTRI; PMID 20382118
